Regulon: PA1520 regulon
Organism: Pseudomonas syringae pv. tomato str. DC3000
Source: RegPrecise 3
Regulator type: Transcription factor
Size: 7 genes in 3 operons
Method: comparative genomics reconstruction; positions are relative to the first gene's start codon
Biological process: Xanthine utilization; Allantoin utilization
Regulator family: GntR/Others
Regulator locus tag: PSPTO3664
Regulog: PA1520 - Pseudomonadaceae

Regulated operons:
Operon PA1520
  Site: CTGTGTACAA at -53 (score 4.6)
  PA1520 (PSPTO3664): Transcriptional regulator, GntR family
Operon PA1518
  Sites: TTGTATACAA at -283 (score 4.7); TTGTGTACAG at -89 (score 4.6)
  PA1518 (PSPTO3665): 5-hydroxyisourate hydrolase
Operon PA1517-uraO-alc-allA-PA1513
  Sites: CTGTACACAA at -272 (score 4.6); TTGTATACAA at -78 (score 4.7)
  PA1517 (PSPTO3666): putative uricase
  uraO (PSPTO3667): Urate oxidase (EC 1.7.3.3)
  alc (PSPTO3668): Allantoicase (EC 3.5.3.4)
  allA (PSPTO3669): Ureidoglycolate hydrolase (EC 3.5.3.19)
  PA1513 (PSPTO3670): conserved hypothetical membrane protein, paralogue of Y20848
